DNAJC19: pathway-derived functional interactions
Reactome functional interaction network. Organism: Homo sapiens.

- DNAJC19 is acted on by [catalysis] PMPCA, PMPCB.
- DNAJC19 is functionally linked, without direction, to [same complex, shared input] NDUFB8, OTC.
- DNAJC19 is functionally linked, without direction, to [same complex] GRPEL1, GRPEL2, HSPA9, PAM16, TIMM17A, TIMM17B, TIMM21, TIMM23, TIMM44, TIMM50.